Olfr488 (MGI:MGI:3030322)
GO-CAM causal activity model. Organism: Mus musculus.

Annotated activities:
- Or5p64 acts causally upstream of or within G protein-coupled receptor signaling pathway [sequence alignment: PMID 14611657]
- Or5p64 acts causally upstream of or within sensory perception of smell [sequence alignment: PMID 14611657]
- Or5p64 has olfactory receptor activity [sequence alignment: PMID 14611657]
Other statements:
- Or5p64 (located in membrane) [sequence alignment: PMID 14611657]